sintilimab
Type: antibody, approved drug

Targets:
programmed cell death 1 (CD279) [PDCD1] (antibody, binding; pKd 9.6; human)
programmed cell death 1 (CD279) (antibody, binding; pKd 9.4; monkey)